Caption: Schematic illustrating the role of the PLA2/COX cascade in the pathogenesis of schizophrenia and blunting of the niacin flush response. The PLA2/COX pathway is significantly disrupted in patients with schizophrenia: the level of cPLA2, which primarily mediates the dissociation of AA, is significantly increased, and catabolism of free AA is enhanced by COX-1. The metabolites affect nervous system function by interfering with the release of neurotransmitters and inducing overexpression of cytokines such as IL-6. However, downregulation of CREB1 and COX-2, as well as the decrease in the level of the PGE2 receptor EP4, may be related to the blunting of the niacin skin flush response.
Paper: Dysregulation of phospholipase and cyclooxygenase expression is involved in Schizophrenia. Xuhan Yang, et al. EBioMedicine. 2021 Feb;64:103239. PMC7892797, F3
Pathway figure: Schematic illustrating the role of the PLA2/COX cascade in the pathogenesis of schizophrenia and blunting of the niacin flush response
